3',3'',5',5''-tetrabromophenolphthalein
Homo sapiens, Comparative Toxicogenomics Database, MeSH C018156

3',3'',5',5''-tetrabromophenolphthalein results in decreased activity of protein:
- AKR1C2, AKR1C3, AKR1C4 (PMID 12604236)

Interactions in context:
- 3',3'',5',5''-tetrabromophenolphthalein binds to and results in decreased activity of AKR1C1 protein (PMID 12604236)
